Organism: Cupriavidus taiwanensis (strain DSM 17343 / BCRC 17206 / CCUG 44338 / CIP 107171 / LMG 19424 / R1) (Ralstonia taiwanensis (strain LMG 19424))

Sub-pathway: L-histidine from 5-phospho-alpha-D-ribose 1-diphosphate
Step 1 of 9: ATP phosphoribosyltransferase, gene hisG (RALTA_A2876), UniProt B3R7A1, EC 2.4.2.17
  1-(5-phospho-beta-D-ribosyl)-ATP + diphosphate = 5-phospho-alpha-D-ribose 1-diphosphate + ATP [RHEA:18473]
  Location: Cytoplasm
  Evidence for the pathway: by sequence model
Step 1 of 9: ATP phosphoribosyltransferase regulatory subunit, gene hisZ (RALTA_A1899), UniProt B3R1J2
  Location: Cytoplasm
  Function: Required for the first step of histidine biosynthesis. May allow the feedback regulation of ATP phosphoribosyltransferase activity by histidine.
  Evidence for the pathway: by sequence model
Step 3 of 9: Phosphoribosyl-AMP cyclohydrolase, gene hisI (RALTA_A2868), UniProt B3R793, EC 3.5.4.19
  1-(5-phospho-beta-D-ribosyl)-5'-AMP + H2O = 1-(5-phospho-beta-D-ribosyl)-5-[(5-phospho-beta-D-ribosylamino)methylideneamino]imidazole-4-carboxamide [RHEA:20049]
  Cofactors: Mg(2+), Zn(2+)
  Location: Cytoplasm
  Function: Catalyzes the hydrolysis of the adenine ring of phosphoribosyl-AMP.
  Evidence for the pathway: by sequence model
Step 4 of 9: 1-(5-phosphoribosyl)-5-[(5-phosphoribosylamino)methylideneamino] imidazole-4-carboxamide isomerase, gene hisA (RALTA_A2870), UniProt B3R795, EC 5.3.1.16
  1-(5-phospho-beta-D-ribosyl)-5-[(5-phospho-beta-D-ribosylamino)methylideneamino]imidazole-4-carboxamide = 5-[(5-phospho-1-deoxy-D-ribulos-1-ylimino)methylamino]-1-(5-phospho-beta-D-ribosyl)imidazole-4-carboxamide [RHEA:15469]
  Location: Cytoplasm
  Evidence for the pathway: by sequence model
Step 5 of 9: Imidazole glycerol phosphate synthase subunit HisF, gene hisF (RALTA_A2869), UniProt B3R794, EC 4.3.2.10
  5-[(5-phospho-1-deoxy-D-ribulos-1-ylimino)methylamino]-1-(5-phospho-beta-D-ribosyl)imidazole-4-carboxamide + L-glutamine = D-erythro-1-(imidazol-4-yl)glycerol 3-phosphate + 5-amino-1-(5-phospho-beta-D-ribosyl)imidazole-4-carboxamide + L-glutamate + H(+) [RHEA:24793]
  Location: Cytoplasm
  Function: IGPS catalyzes the conversion of PRFAR and glutamine to IGP, AICAR and glutamate. The HisF subunit catalyzes the cyclization activity that produces IGP and AICAR from PRFAR using the ammonia provided by the HisH subunit.
  Evidence for the pathway: by sequence model
Step 6 of 9: Imidazoleglycerol-phosphate dehydratase, gene hisB (RALTA_A2873), UniProt B3R798, EC 4.2.1.19
  D-erythro-1-(imidazol-4-yl)glycerol 3-phosphate = 3-(imidazol-4-yl)-2-oxopropyl phosphate + H2O [RHEA:11040]
  Location: Cytoplasm
  Evidence for the pathway: by sequence model

Pathway: L-histidine biosynthesis (amino-acid biosynthesis) in Cupriavidus taiwanensis (strain DSM 17343 / BCRC 17206 / CCUG 44338 / CIP 107171 / LMG 19424 / R1) (Ralstonia taiwanensis (strain LMG 19424)).
